Inositol phosphate metabolism in Lactiplantibacillus plantarum
Subsystem of Ankrah2021 - Genome scale metabolic model of Drosophila gut microbe Lactobacillus plantarum (BioModels MODEL2002040006), a genome-scale metabolic model of Lactiplantibacillus plantarum. It holds 2 reactions and 2 genes.

1. Myo-inositol 1-phosphatase (MI1PP), EC 3.1.3.25
   H2O + 1D-myo-Inositol 1-phosphate => myo-Inositol + Phosphate  (cytoplasm)
   Genes: LpDm1_1102

2. Inositol 2-dehydrogenase (INS2D), EC 1.1.1.18
   myo-Inositol + NAD+ => 2-Inosose + H+ + NADH  (cytoplasm)
   Genes: LpDm1_0009